Type: metabolite

Targets:
1. GPR174 [GPR174] (agonist, full agonist; pEC50 7.1; human; PMID 22983457)
2. GPR34 [Gpr34] (agonist; pEC50 7.3; mouse; PMID 16460680)
3. GPR34 [GPR34] (agonist, full agonist, selective; pEC50 6.6-6.9; human; PMID 16460680, 22343749)

Ligand: lysophosphatidylserine